# The ΦX174 Lysis Protein E (ΦX174-E or PhiX174-E) Family (TC 1.C.129)

Transporter Classification Database family. Class 1: Channels/Pores; subclass 1.C: Pore-Forming Toxins (Proteins and Peptides).

The ΦX174 Lysis Protein E (ΦX174-E or PhiX174-E) Family

For the microviruses and the leviviruses, bacteriophages with small single-stranded genomes, host lysis is accomplished by expression of a single gene that encodes an inhibitor of cell wall synthesis. In contrast, phages with double-stranded DNA genomes use a more complex system involving, minimally, an endolysin, which degrades peptidoglycan, and a holin, which permeabilizes the membrane in a temporally programmed manner. A chimera was created in which lysis gene E of the microvirus phiX174 replaced the entire lysis cassette of phage lambda, which includes the holin gene S and the endolysin gene R. The chimeric phage was viable, but more variability was observed both in the distribution of plaque sizes and in the burst sizes of single cells, compared to the isogenic S(+) parent (Zheng et al. 2008). Using different alleles of E, it was found that the average burst size increased with the duration of the latent period, just as observed with S alleles with different lysis times. Moreover, within a set of missense E alleles, it was found that variability in lysis timing was limited and almost exclusively derived from changes in the level of E accumulation. By contrast, missense mutations in S resulted in a wide variation in lysis times that was not correlated with levels of accumulation. Zheng et al. (2008) suggested that the properties of greater phenotypic plasticity and lesser phenotypic variation make the function of holin proteins more genetically malleable, facilitating rapid adaptation towards a lysis time that would be optimal for changed host and environmental conditions. The inferior malleability of single-gene systems like E would restrict their occurrence to phages in which coding capacity is the overriding evolutionary constraint.

Vibrio anguillarum ghosts (VAG) were generated using a conjugation vector containing a ghost bacterial inducing cassette, pRK-λP(R)-cI-Elysis, in which the expression of ΦX174 lysis gene E was controlled by the P ( R )/cI regulatory system of λ phage. By scanning electron microscopy, holes ranging 80-200 nm in diameter were observed in the VAG (Kwon et al. 2009).

Phage ΦX174 protein E gene expression leads to host cell lysis by inhibition of the peptidoglycan synthesis enzyme MraY. Tanaka and Clemons (Tanaka and Clemons 2012) used mutagenesis to characterize the molecular details of the E lysis mechanism. They found that a minimal 18-residue region with the modified wild-type sequences of the conserved transmembrane helix of E was sufficient to lyse host cells, and that specific residues within and at the boundaries of this helix were important for activity. This suggests that positioning of the helix in the membrane is critical for interactions with MraY. They further characterized the interaction site of the transmembrane helix with MraY, demonstrating that E forms a stable complex with MraY (Tanaka and Clemons 2012).

The conformation of the soluble domain of PhiX174-E has been identified as a central trigger for membrane insertion, as well as for the oligomeric assembly of the toxin (Mezhyrova et al. 2020). Stable complex formation of the soluble domain with the SlyD chaparone protein is essential to keep nascent PhiX174-E in a conformation competent form for membrane insertion. Once inserted into the membrane, PhiX174-E assembles into high-order complexes via its transmembrane domain, and oligomerization depends on the presence of an essential proline residue at position 21. An initial contact of the nascent PhiX174-E TMD with the peptidyl-prolyl isomerase domain of SlyD is essential to allow a subsequent stable interaction of SlyD with the PhiX174-E soluble domain for the generation of a membrane insertion competent toxin (Mezhyrova et al. 2020).